Equation: 16-methoxytabersonine + reduced [NADPH--hemoprotein reductase] + O2 = (3R)-1,2-didehydro-3-hydroxy-16-methoxy-2,3-dihydrotabersonine + oxidized [NADPH--hemoprotein reductase] + H2O + H(+)
Left side:
- 16-methoxytabersonine [16-methoxytabersoninium(1+)]: CHEBI:58930; formula C22H27N2O3, charge 1; SMILES CC[C@]12C=CC[NH+]3CC[C@]4(C(=C(C(=O)OC)C1)Nc1cc(OC)ccc14)[C@@H]32
- reduced [NADPH--hemoprotein reductase]: GENERIC:11964; reactive part FMNH2 (CHEBI:57618)
- O2 [dioxygen]: CHEBI:15379; formula O2, charge 0; SMILES O=O
Right side:
- (3R)-1,2-didehydro-3-hydroxy-16-methoxy-2,3-dihydrotabersonine [(3R)-1,2-didehydro-3-hydroxy-16-methoxy-2,3-dihydrotabersoninium]: CHEBI:136640; formula C22H27N2O4, charge 1; SMILES CC[C@]12C=CC[NH+]3CC[C@]4(C(=Nc5cc(OC)ccc54)[C@@](O)(C(=O)OC)C1)[C@@H]32
- oxidized [NADPH--hemoprotein reductase]: GENERIC:11965; reactive part FMN (CHEBI:58210)
- H2O [water]: CHEBI:15377; formula H2O, charge 0; SMILES O
- H(+) [hydron]: CHEBI:15378; formula H, charge 1; SMILES [H+]
Reaction SMILES (left to right): [H][C@]12[NH+]3CC=C[C@@]1(CC)CC(C(=O)OC)=C1NC4=C(C=CC(OC)=C4)[C@@]12CC3.CC1=C(C)C=C2C(=C1)NC1=C(NC(=O)NC1=O)N2C[C@H](O)[C@H](O)[C@H](O)COP(=O)([O-])[O-].O=O>>[H][C@]12[NH+]3CC=C[C@@]1(CC)C[C@](O)(C(=O)OC)C1=NC4=C(C=CC(OC)=C4)[C@@]12CC3.CC1=C(C)C=C2C(=C1)/N=C1/C(=O)[N-]C(=O)N=C1N2C[C@H](O)[C@H](O)[C@H](O)COP(=O)([O-])[O-].[H]O[H].[H+]
Status: approved, chemically balanced.

Enzymes curated in Swiss-Prot (1 proteins, 1 organisms):
- Catharanthus roseus (Madagascar periwinkle) (Vinca rosea): CYP71D1V2 (I1TEM1; experimental; PMID:25918424)

Literature: PMID:25918424

Enzyme classification: EC 1.14.14.50, tabersonine 3-oxygenase
Cross-references: KEGG R11810
Rhea entry RHEA:52480.
